MNXR190712: arabinose ribose isomerase

Reaction: 5-phospho-alpha-D-ribose 1-diphosphate (MNXM1104453) = 5-phosphoarabinose pyrophosphate (MNXM92033)
Not balanced or not checked.

The same reaction in each source database:
- BiGG ARI: 5-Phospho-alpha-D-ribose 1-diphosphate = 5-phosphoarabinose pyrophosphate
- ModelSEED rxn10693 (arabinose ribose isomerase; ARI): 5-phosphoarabinose pyrophosphate = H+ + PRPP
